SETDB2: innate immunity interactions
Curated in InnateDB. Organism: Homo sapiens.

- SETDB2 interacts with IGHG1 (physical association). anti bait coimmunoprecipitation, blood serum, PMID 15174051